Organism: Homo sapiens

Regulation collected from pathway and interaction resources:
Signalling regulators without a cited paper, each activates [this gene product]: PPARG [Wang]
ESR2 (Estrogen receptor beta) induces transcription of [this gene product] [HTRI, HTRIdb, DoRothEA confidence D; PMID 20034404]
SREBF1 (Sterol regulatory element-binding protein 1) induces transcription of [this gene product] [TFactS; PMID 17452746]
Transcription factors without a cited paper, each regulates transcription of [this gene product]: HIF1A [RegNetwork, TFe, TRED, DoRothEA confidence A]
Small molecules without a cited paper, each acts on [this gene product]: 30323, 31703 [CancerDrugsDB]

Intercellular roles and location: ecm, extracellular, secreted, secreted enzyme

Target: GPX3
Identifier: P22352
Protein name: Glutathione peroxidase 3